Organism: Homo sapiens
Source: Wang, function

Members (39):
1. BRD7, CASP8AP2, CBY1, CCNH, CTNNBIP1, ID1, ID2, ID3, ID4, KAT5, MAML1, MAML2, MAML3, MED13L, MYF5, NCOA4, NRIP1, NSD1, PATZ1, PAX2, PAX5, PHB2, PIAS1, PIAS2, PIAS3, PIAS4, PLSCR1, POLR2A, PTMA, PYGO1, RUVBL1, SAP18, SAP30, SPEN, SRA1, SRY, STK36, TCF12, TP53BP1

Category: Transcription Regulation